Equation: L-erythrulose 1-phosphate = D-erythrulose 4-phosphate
Left side:
- L-erythrulose 1-phosphate [L-erythrulose 1-phosphate(2−)]: CHEBI:58002; formula C4H7O7P, charge -2; SMILES O=C(COP(=O)([O-])[O-])[C@@H](O)CO
Right side:
- D-erythrulose 4-phosphate [D-erythrulose 4-phosphate(2−)]: CHEBI:90796; formula C4H7O7P, charge -2; SMILES O=C(CO)[C@H](O)COP(=O)([O-])[O-]
Reaction SMILES (left to right): O=C(COP(=O)([O-])[O-])[C@@H](O)CO>>O=C(CO)[C@H](O)COP(=O)([O-])[O-]
Status: approved, chemically balanced.

Enzymes curated in Swiss-Prot (10 proteins, 10 organisms):
- Brucella abortus (strain 2308): eryH (Q2YIQ6; experimental; PMID:25453104)
- Mycolicibacterium smegmatis (strain ATCC 700084 / mc(2)155) (Mycobacterium smegmatis): lerI (A0R756; experimental; PMID:26560079, PMID:26978037)
- Pectobacterium atrosepticum (strain SCRI 1043 / ATCC BAA-672) (Erwinia carotovora subsp. atroseptica): lerI (Q6D8V5; experimental; PMID:29867142)
- Rhizobium rhizogenes (strain K84 / ATCC BAA-868) (Agrobacterium radiobacter): lerI (B9JN20; experimental; PMID:29867142)
- Brucella abortus biovar 1 (strain 9-941): eryH (P0C119; by similarity)
- Brucella melitensis biotype 1 (strain ATCC 23456 / CCUG 17765 / NCTC 10094 / 16M): eryH (Q8YCV3; by similarity)
- Brucella suis biovar 1 (strain 1330): eryH (Q8FVH2; by similarity)
- Mesorhizobium japonicum (strain LMG 29417 / CECT 9101 / MAFF 303099) (Mesorhizobium loti (strain MAFF 303099)): eryH (Q986N6; by similarity)
- Rhizobium etli (strain ATCC 51251 / DSM 11541 / JCM 21823 / NBRC 15573 / CFN 42): eryH (Q2JZQ2; by similarity)
- Rhizobium meliloti (strain 1021) (Ensifer meliloti) (Sinorhizobium meliloti): eryH (Q92NH8; by similarity)

Literature: PMID:25453104, PMID:29867142

Enzyme classification: EC 5.3.1.33, L-erythrulose-1-phosphate isomerase
Cross-references: KEGG R11332; MetaCyc RXN-17762
Rhea entry RHEA:49588.
